GHR mutation
KEGG variant 2690v1, Homo sapiens
Type: Loss of function
Gene: GHR  growth hormone receptor isoform 1 precursor

Variations:
- mutations; OmimVar: 600946

Networks:
- GHRH-GH-IGF signaling (nt06324)
- JAK-STAT signaling (nt06518)

Diseases:
- Laron syndrome (H02037)

References:
- Kaji H et al. Novel compound heterozygous mutations of growth hormone (GH) receptor gene in a patient with GH insensitivity syndrome. J Clin Endocrinol Metab 82:3705-9 (1997) PMID:9360529
- Walker JL et al. A novel mutation affecting the interdomain link region of the growth hormone receptor in a Vietnamese girl, and response to long-term treatment with recombinant human insulin-like growth factor-I and luteinizing hormone-releasing  hormone analogue. J Clin Endocrinol Metab 83:2554-61 (1998) PMID:9661642
- Pilecka I et al. Growth hormone signalling: sprouting links between pathways, human genetics and therapeutic options. Trends Endocrinol Metab 18:12-8 (2007) doi:10.1016/j.tem.2006.11.004
- Bartke A and Quainoo N. Impact of Growth Hormone-Related Mutations on Mammalian Aging. Front Genet 9:586 (2018) doi:10.3389/fgene.2018.00586
- Amselem S et al. Molecular basis of inherited growth hormone resistance in childhood. Baillieres Clin Endocrinol Metab 10:353-69 (1996) PMID:8853444
- Guevara-Aguirre J et al. Growth hormone receptor deficiency is associated with a major reduction in pro-aging signaling, cancer, and diabetes in humans. Sci Transl Med 3:70ra13 (2011) doi:10.1126/scitranslmed.3001845
